D-glycero-D-manno-heptose 7-phosphate biosynthesis in Pseudomonas aeruginosa (strain ATCC 15692 / DSM 22644 / CIP 104116 / JCM 14847 / LMG 12228 / 1C / PRS 101 / PAO1)

Class: Carbohydrate biosynthesis

Sub-pathway: D-glycero-alpha-D-manno-heptose 7-phosphate and D-glycero-beta-D-manno-heptose 7-phosphate from sedoheptulose 7-phosphate
Step 1 of 1: Phosphoheptose isomerase, gene gmhA (PA4425), UniProt Q9HVZ0, EC 5.3.1.28
  2 D-sedoheptulose 7-phosphate = D-glycero-alpha-D-manno-heptose 7-phosphate + D-glycero-beta-D-manno-heptose 7-phosphate [RHEA:27489]
  Cofactors: Zn(2+)
  Location: Cytoplasm
